SynGO synapse annotation of Ctbp1
GO-CAM causal activity model. Organism: Mus musculus.
Rationale: Figure 1. By genetic depletion of CtBP1 using shRNA in combination with synaptopHluorins to measure synaptic vesicle cycling, the authors show a defect in the endocytosis of synaptic vesicles. This is confirmed also in CtBP1 KO mice (Figure S2G). This effects can be rescued by expressing again CtBP1 (Figure 4C, D). 18/01/2021 Dnyanada: The endocytic half times, t1/2 from Syt1 uptake assays (Figure 4) indicates a significantly lower rate of endocytosis in CtBP1KD compared to the control which is rescued by EGFP-CtBP1 in CtBP1KD cells. Based on this, the ontology term "synaptic vesicle endocytosis" was used. Given that the effect on SV endocytosis is not huge in KO/KI experiments, the "regulator" box was ticked.. Experimental description: Cells and tissues used in this study were obtained from Wistar rats, Sprague-Dawley rats, C57BL/6N mice and Ctbp1tm1Sor (Ctbp1 KO) mouse strain (Hildebrand and Soriano, 2002) backcrossed to C57BL/6N. Animals of both sexes were used.
Gene products: Ctbp1

Annotated activities:
1. activity of Ctbp1 [PMID 32075774]
   part of: synaptic vesicle endocytosis [PMID 32075774]